L-methionine salvage cycle II (plants)

Organism: Arabidopsis thaliana
Source: AraCyc PMN 17

Reaction steps:
[S-adenosyl-L-methionine biosynthesis]
1. ATP + L-methionine + H2O => S-adenosyl-L-methionine + phosphate + pyrophosphate (EC 2.5.1.6; S-ADENMETSYN-RXN)
   enzyme: methionine adenosyltransferase, encoded by AT3G17390, AT2G36880, AT4G01850
2. S-adenosyl-L-methionine => H+ + S-methyl-5'-thioadenosine + 1-aminocyclopropane-1-carboxylate (EC 4.4.1.14; 4.4.1.14-RXN)
   enzyme: 1-aminocyclopropane-1-carboxylate synthase, encoded by ACS9 (AT3G49700), ACS5 (AT5G65800), ACS6 (AT4G11280), ACS11 (AT4G08040), ACS8 (AT4G37770), ACS7 (AT4G26200); evidence: PMID 12968022. Note: When recombinantly expressed in E. coli, this enzyme was shown to have ACS activity [PMID 12968022].
   enzyme: 1-aminocyclopropane-1-carboxylate synthase, encoded by AT3G61510, ACS4 (AT2G22810.1)
   enzyme: Probable aminotransferase ACS12, encoded by ACS12 (AT5G51690); evidence: PMID 12968022. Note: When recombinantly expressed in E. coli, this enzyme was shown not to have ACS activity [PMID 12968022].
   enzyme: Probable aminotransferase ACS10, encoded by ACS10 (AT1G62960); evidence: PMID 12968022
[S-methyl-5'-thioadenosine degradation I]
3. S-methyl-5'-thioadenosine + H2O => 5-(methylsulfanyl)-D-ribose + adenine (EC 3.2.2.9, 3.2.2.16; METHYLTHIOADENOSINE-NUCLEOSIDASE-RXN)
   enzyme: adenosylhomocysteine nucleosidase, encoded by AT4G28940, AT4G24340, AT4G24350
   enzyme: methylthioadenosine nucleosidase, encoded by AT4G38800, AT4G34840
4. ATP + 5-(methylsulfanyl)-D-ribose => H+ + ADP + S-methyl-5-thio-α-D-ribose 1-phosphate (EC 2.7.1.100; 5-METHYLTHIORIBOSE-KINASE-RXN)
   enzyme: S-methyl-5-thioribose kinase, encoded by AT1G49820
[S-methyl-5-thio-α-D-ribose 1-phosphate degradation I]
5. S-methyl-5-thio-α-D-ribose 1-phosphate <=> S-methyl-5-thio-D-ribulose 1-phosphate (EC 5.3.1.23; 5.3.1.23-RXN)
   enzyme: 5-methylthioribose-1-phosphate isomerase, encoded by AT2G05830; evidence: PMID 21540433. Note: The MTI1 enzyme in Arabidopsis thaliana col participates in methioine recycling and salvage pathways. Like other enzymes that catalyze this isomerization reaction, MTI1 was originally predicted to be a eukaryotic translation initiation factor eIF-2B family protein. But, functional complementation of a yeast strain deficient in 5-methylthioribose-1-phosphate isomerase actvity demonstrates that MTI1 is capable of catalyzing this reaction (5.3.1.23) [PMID 21540433].
6. S-methyl-5-thio-D-ribulose 1-phosphate => 5-(methylsulfanyl)-2,3-dioxopentyl 1-phosphate + H2O (EC 4.2.1.109; R145-RXN)
   enzyme: 5-methylthioribulose-1-phosphate dehydratase, encoded by AT5G53850; evidence: PMID 21540433. Note: DEP1 is a multifunctional enzyme in Arabidopsis thaliana col. Based on functional complementation experiments, it appears to carry out three separate reactions that are catalyzed by a total of two or three individual proteins in other species [PMID 21540433]. This is supported by sequence analyses that show that the N-terminal portion of the protein has similarity to known methylthioribulose-1-phosphate dehydratases (4.2.1.109) whereas the C-terminal portion of DPE1 resembles the enolase/phosphatases (5.3.2.5 / 3.1.3.87) identified in other species [PMID 21540433].
7. 5-(methylsulfanyl)-2,3-dioxopentyl 1-phosphate => H+ + 2-hydroxy-5-(methylsulfanyl)-3-oxopent-1-enyl 1-phosphate (EC 5.3.2.5; R82-RXN)
   enzyme: 2,3-diketo-5-methylthio-1-phosphopentane enolase, encoded by AT5G53850; evidence: PMID 21540433. Note: DEP1 is a multifunctional enzyme in Arabidopsis thaliana col. Based on functional complementation experiments, it appears to carry out three separate reactions that are catalyzed by a total of two or three individual proteins in other species [PMID 21540433]. This is supported by sequence analyses that show that the N-terminal portion of the protein has similarity to known methylthioribulose-1-phosphate dehydratases (4.2.1.109) whereas the C-terminal portion of DPE1 resembles the enolase/phosphatases (5.3.2.5 / 3.1.3.87) identified in other species [PMID 21540433].
8. 2-hydroxy-5-(methylsulfanyl)-3-oxopent-1-enyl 1-phosphate + H2O => 1,2-dihydroxy-5-(methylsulfanyl)pent-1-en-3-one + phosphate (EC 3.1.3.87; R83-RXN)
   enzyme: 2-hydroxy-3-keto-5-methylthio-phosphopentene phosphatase, encoded by AT5G53850; evidence: PMID 21540433. Note: DEP1 is a multifunctional enzyme in Arabidopsis thaliana col. Based on functional complementation experiments, it appears to carry out three separate reactions that are catalyzed by a total of two or three individual proteins in other species [PMID 21540433]. This is supported by sequence analyses that show that the N-terminal portion of the protein has similarity to known methylthioribulose-1-phosphate dehydratases (4.2.1.109) whereas the C-terminal portion of DPE1 resembles the enolase/phosphatases (5.3.2.5 / 3.1.3.87) identified in other species [PMID 21540433].
9. 1,2-dihydroxy-5-(methylsulfanyl)pent-1-en-3-one + dioxygen => H+ + 4-(methylsulfanyl)-2-oxobutanoate + formate (EC 1.13.11.54; R147-RXN)
   enzyme: 1,2-dihydroxy-3-keto-5-methylthiopentene dioxygenase 4, encoded by AT5G43850
   enzyme: 1,2-dihydroxy-3-keto-5-methylthiopentene dioxygenase 2, encoded by AT4G14716
   enzyme: 1,2-dihydroxy-3-keto-5-methylthiopentene dioxygenase 3, encoded by AT4G14710
   enzyme: acireductone dioxygenase (Fe(2+)-requiring), encoded by AT2G26400
10. L-glutamine + 4-(methylsulfanyl)-2-oxobutanoate <=> 2-oxoglutaramate + L-methionine (EC 2.6.1.117; RXN-15650)
   enzyme: L-glutamine--4-(methylsulfanyl)-2-oxobutanoate aminotransferase, encoded by AT1G80360, AT1G77670
11. 2-oxoglutaramate + H2O => 2-oxoglutarate + ammonium (EC 3.5.1.3, 3.5.1.111; RXN-13072)
   no enzyme is linked to this step in the database

Genes (33): MTO3, MAT3, SAM-2, ACS9, ACS1, ACS4, ACS5, ACS6, ACS11, ACS12, ACS8, ACS7, ACS10, AT4G28940, MTN1, AT4G24340, AT4G34840, AT4G24350, MTK, AT2G05830, AT5G53850, ARD4, ARD1, ATARD2, ARD3, AT1G80360, AT1G77670, SAM1, ACS2, BCAT3, AT1G50110, BCAT7, BCAT4

Identifier: PWY-7270
Pathway class: L-methionine Salvage
Sub-pathways: S-methyl-5-thio-α-D-ribose 1-phosphate degradation I; S-methyl-5'-thioadenosine degradation I; S-adenosyl-L-methionine biosynthesis
Linked pathways: 1-aminocyclopropane-1-carboxylate -> ethene biosynthesis I (plants); S-adenosyl-L-methionine -> spermidine biosynthesis I -> spermine biosynthesis
